Complex: Ubiquitin E3 ligase (SPOP, DAXX, CUL3)
Species: Homo sapiens
Database: CORUM
Description: Ubiquitin E3 ligases covalently attach ubiquitin to a lysine residue on a target protein. Polyubiquitination marks proteins for degradation by the proteasome. SPOP serves as an adaptor of Daxx for the ubiquitination by Cul3-based ubiquitin ligase and subsequent degradation by the proteasome. Experiments suggest that SPOP/Cul3-ubiquitin ligase plays an essential role in the control of Daxx level and, thus, in the regulation of Daxx-mediated cellular processes, including transcriptional regulation and apoptosis.
Functions: nucleus; regulation of DNA-templated transcription; ubiquitin-dependent protein catabolic process; protein ubiquitination; regulation of programmed cell death; proteasome-mediated ubiquitin-dependent protein catabolic process; regulation of RNA biosynthetic process
Purification: anti tag coimmunoprecipitation
Reference: PMID 16524876

Subunits (3):
- CUL3 (cullin 3): Cullin-3
- DAXX (death domain associated protein): Death domain-associated protein 6
- SPOP (speckle type BTB/POZ protein): Speckle-type POZ protein
